Causal activity model. Organism: Mus musculus.

1. activity of Kcnj8 [mutant phenotype: PMID 26828268]
   occurs in: skeletal muscle [PMID 26828268]
   is causally upstream of or within step 2 (gene expression) [mutant phenotype: PMID 26828268]

2. gene expression
   input: Ostn [PMID 26828268]

3. activity of Kcnj8 [mutant phenotype: PMID 26828268]
   occurs in: skeletal muscle [PMID 26828268]
   is causally upstream of or within step 4 (protein secretion) [mutant phenotype: PMID 26828268]

4. protein secretion
   input: Ostn [PMID 26828268]

5. activity of Kcnj8 [mutant phenotype: PMID 26828268]
   is causally upstream of or within fatty acid transport [mutant phenotype: PMID 26828268]

6. activity of Kcnj8 [mutant phenotype: PMID 26828268]
   is causally upstream of or within fat cell differentiation [mutant phenotype: PMID 26828268]

Gene products: Kcnj8, Ostn

Model: Kcnj8 mouse PMID:26828268